# delta2-isopentenyl-diphosphate:tRNA isopentenyltransferase
KEGG reaction R01122

Equation:
Dimethylallyl diphosphate + tRNA adenine <=> Diphosphate + tRNA containing 6-isopentenyladenosine

Compounds:
* Diphosphate (C00013, H4P2O7)
* Dimethylallyl diphosphate (C00235, C5H12O7P2)
* tRNA containing 6-isopentenyladenosine (C04432, C15H22N5O7P(C5H8O6PR)n(C5H8O6PR)n)
* tRNA adenine (C17324, C10H14N5O7P(C5H8O6PR)n(C5H8O6PR)n)

Substrate-product pairs:
* tRNA containing 6-isopentenyladenosine / tRNA adenine (RC00121)
* Dimethylallyl diphosphate / tRNA containing 6-isopentenyladenosine (RC02820)

Pathways:
* Zeatin biosynthesis (map00908)
* Metabolic pathways (map01100)
* Biosynthesis of secondary metabolites (map01110)

Enzymes:
* tRNA dimethylallyltransferase (EC 2.5.1.75)

Orthologs:
* tRNA dimethylallyltransferase (miaA, TRIT1, K00791): human TRIT1; budding yeast MOD5; Arabidopsis IPT2, IPT9; E. coli miaA

Cross-references:
* RHEA: 26485
